anaerobic aromatic compound degradation (Thauera aromatica)

Organisms with evidence: Cucumis melo, Escherichia coli str. K-12 substr. MG1655, Arabidopsis thaliana, Rattus norvegicus, Saccharomyces cerevisiae, Petunia x hybrida, Bacillus subtilis, Azospirillum brasilense, Homo sapiens, Pseudomonas fluorescens, Antirrhinum majus, Aromatoleum evansii, Penicillium chrysogenum, Thauera aromatica, Aromatoleum toluolicum, Rhodopseudomonas palustris CGA009, Aromatoleum aromaticum EbN1, Rhodopseudomonas palustris, Syntrophus aciditrophicus, Allostigmatella aurantiaca Sg a15, Pseudomonas aeruginosa PAO1
Source: MetaCyc
The source copy stores no step order; order and directions below are inferred from shared metabolites.

Identifier: BENZCOA-PWY
Pathway class: Aromatic Compound Degradation
Sub-pathways: anthranilate degradation III (anaerobic); L-phenylalanine degradation II (anaerobic); benzoyl-CoA degradation II (anaerobic); phenol degradation II (anaerobic); phenylacetate degradation II (anaerobic); toluene degradation to benzoyl-CoA (anaerobic)
Expected taxonomic range: Pseudomonadota
Key reactions: phenol kinase; cyclohexa-1,5-diene-1-carboxyl-CoA hydratase; benzylsuccinate synthase

Reactions in order:
1. L-phenylalanine + 2-oxoglutarate <=> 3-phenyl-2-oxopropanoate + L-glutamate (EC 2.6.1.1, 2.6.1.57, 2.6.1.27; RXN-10814)
   enzyme: glutamate:phenylalanine aminotransferase [Cucumis melo], encoded by ArAT1 (D7F4K3)
   enzyme: phenylalanine transaminase [Escherichia coli], encoded by ilvE (b3770); located in cytosol
   enzyme: phenylalanine transaminase [Escherichia coli], encoded by aspC (b0928); cofactors: pyridoxal 5'-phosphate; inhibited by maleate (competitive), 2-methylaspartate (allosteric); located in cytosol
   enzyme: L-phenylalanine:2-oxoglutarate aminotransferase [Arabidopsis thaliana], encoded by TAA1 (At1g70560); located in cytoplasm
   enzyme: L-phenylalanine aminotransferase [Rattus norvegicus], encoded by Got2 (P00507)
   enzyme: L-phenylalanine:2-oxoglutarate aminotransferase [Saccharomyces cerevisiae], encoded by ARO8 (YGL202W); cofactors: pyridoxal 5'-phosphate
   enzyme: glutamate:phenylpyruvate aminotransferase, gene not recorded (protein aromatic amino acid transaminase)
   enzyme: phenylalanine aminotransferase [Escherichia coli], encoded by tyrB (b4054); cofactors: pyridoxal 5'-phosphate; inhibited by 3-methyl-2-oxobutanoate, L-tyrosine, L-leucine; located in cytosol
   enzyme: phenylalanine transaminase [Petunia x hybrida], encoded by PPY-AT
   enzyme: phenylalanine transaminase [Bacillus subtilis], encoded by hisC, aroJ
2. 3-phenyl-2-oxopropanoate + H+ => phenylacetaldehyde + CO2 (EC 4.1.1.43; PHENYLPYRUVATE-DECARBOXYLASE-RXN)
   enzyme: phenylpyruvate carboxy-lyase [Saccharomyces cerevisiae], encoded by PDC6 (YGR087C), PDC5 (YLR134W), PDC1 (YLR044C), ARO10 (YDR380W)
   enzyme: phenylpyruvate decarboxylase, gene not recorded
   enzyme: phenylpyruvate decarboxylase monomer [Azospirillum brasilense], encoded by ipdC (P51852)
3. phenylacetaldehyde + H2O + NAD+ <=> phenylacetate + NADH + 2 H+ (EC 1.2.1.39; PHENDEHYD-RXN)
   enzyme: phenylacetaldehyde dehydrogenase [Homo sapiens], encoded by ALDH2 (P05091)
   enzyme: phenylacetaldehyde dehydrogenase [Pseudomonas fluorescens], encoded by styD (O06837)
   enzyme: phenylacetaldehyde dehydrogenase, encoded by peaE (B1N7H3)
   enzyme: phenylacetaldehyde dehydrogenase [Escherichia coli], encoded by feaB (b1385); inhibited by phenylacetaldehyde; located in cytosol
   enzyme: phenylacetaldehyde dehydrogenase [Homo sapiens], encoded by ALDH3A2 (P51648); located in peroxisomal membrane, endoplasmic reticulum
   enzyme: phenylacetaldehyde dehydrogenase [Antirrhinum majus], encoded by BALDH
4. phenylacetate + ATP + coenzyme A => phenylacetyl-CoA + AMP + diphosphate (EC 6.2.1.30; RXN-10819)
   enzyme: phenylacetate-CoA ligase [Azoarcus evansii], encoded by paaK (Q9L9C1); activated by Mg2+ (allosteric); inhibited by Ni2+, Cu2+, Zn2+, fluoride
   enzyme: phenylacetyl-CoA ligase [Penicillium chrysogenum], encoded by phl (O74725)
5. phenylacetyl-CoA + H2O + 2 quinone => 2 quinol + phenylglyoxylyl-CoA (EC 1.17.5.1; 1.17.5.1-RXN)
   enzyme: phenylacetyl-CoA dehydrogenase, gene not recorded (protein phenylacetyl-CoA:acceptor oxidoreductase subunit α + phenylacetyl-CoA:acceptor oxidoreductase subunit β + phenylacetyl-CoA:acceptor oxidoreductase subunit γ); cofactors: a [4Fe-4S] iron-sulfur cluster, Mo2+; inhibited by hydrogen cyanide
6. phenylglyoxylyl-CoA + H2O => phenylglyoxylate + H+ + coenzyme A (EC 3.1.2.25; 3.1.2.25-RXN)
   no enzyme is linked to this step in the database
7. phenylglyoxylate + coenzyme A + NAD+ => benzoyl-CoA + CO2 + NADH (EC 1.2.1.58; 1.2.1.58-RXN)
   enzyme: phenylglyoxylate dehydrogenase (acylating), gene not recorded
8. toluene + fumarate => (R)-2-benzylsuccinate (EC 4.1.99.11; RXN-863)
   enzyme: benzylsuccinate synthase [Thauera aromatica], encoded by bssC (O87942) + bssB (O87944) + bssA (O87943); inhibited by benzyl alcohol, benzaldehyde
   enzyme: benzylsuccinate synthase [Azoarcus sp. T], encoded by bssA (Q8VPT7) + bssB (Q8VPT6) + bssC (Q8VPT8)
9. succinyl-CoA + (R)-2-benzylsuccinate <=> succinate + (R)-benzylsuccinyl-CoA (EC 2.8.3.15; RXN-864)
   enzyme: succinyl-CoA:benzylsuccinate CoA-transferase [Thauera aromatica], encoded by bbsE (Q9KJF0) + bbsF (Q9KJE9)
   follows step 13
10. (R)-benzylsuccinyl-CoA + an oxidized electron-transfer flavoprotein + H+ => (E)-2-benzylidenesuccinyl-CoA + a reduced electron-transfer flavoprotein (EC 1.3.8.3; RXN-865)
   enzyme: benzylsuccinyl-CoA dehydrogenase [Thauera aromatica], encoded by bbsG (Q9KJE8); cofactors: FAD; inhibited by S-benzylsuccinyl-CoA
11. (E)-2-benzylidenesuccinyl-CoA + H2O => 2-carboxymethyl-3-hydroxyphenylpropanoyl-CoA (EC 4.2.1.180; RXN-902)
   enzyme: 2-carboxymethyl-3-hydroxyphenylpropanoyl-CoA dehydratase [Thauera aromatica], encoded by bbsH (Q9KJE7)
12. 2-carboxymethyl-3-hydroxyphenylpropanoyl-CoA + NAD+ => benzoylsuccinyl-CoA + NADH + H+ (EC 1.1.1.429; RXN-905)
   enzyme: 2-carboxymethyl-3-hydroxyphenylpropanoyl-CoA dehydrogenase [Thauera aromatica], encoded by bbsC (Q9KJF2) + bbsD (Q9KJF1)
13. benzoylsuccinyl-CoA + coenzyme A => benzoyl-CoA + succinyl-CoA (EC 2.3.1.310; RXN-904)
   enzyme: benzoylsuccinyl-CoA thiolase [Thauera aromatica], encoded by bbsB (Q9KJF3)
14. phenol + ATP + H2O => phenyl phosphate + AMP + phosphate + 2 H+ (EC 2.7.1.238; PHENOLPHOS-RXN)
   enzyme: phenylphosphate synthase [Thauera aromatica], encoded by Tharo_2776 (A0A2R4BQP5) + Tharo_2775 (A0A2R4BQP6) + Tharo_2774 (A0A2R4BQP1)
15. phenyl phosphate + CO2 + H2O => H+ + 4-hydroxybenzoate + phosphate (EC 4.1.1.123; PHENYLPCARB-RXN)
   enzyme: phenyl phosphate carboxylase [Thauera aromatica], encoded by Tharo_2779 (A0A2R4BQN9) + Tharo_2777 (A0A2R4BQP3) + Tharo_2780 (A0A2R4BR37) + Tharo_2778 (A0A2R4BQV9); activated by Mg2+, K+; inhibited by oxygen
16. coenzyme A + 4-hydroxybenzoate + ATP => 4-hydroxybenzoyl-CoA + diphosphate + AMP (EC 6.2.1.27; 4-HYDROXYBENZOATE--COA-LIGASE-RXN)
   enzyme: 4-hydroxybenzoate-CoA ligase [Thauera aromatica], encoded by hcl (Q9AJS8); inhibited by 4-methylsalicylate (competitive)
   enzyme: 4-hydroxybenzoate-CoA ligase [Rhodopseudomonas palustris], encoded by hbaA (RPA0669)
17. 4-hydroxybenzoyl-CoA + a reduced 2[4Fe-4s] ferredoxin + 2 H+ => benzoyl-CoA + an oxidized 2[4Fe-4s] ferredoxin + H2O (EC 1.1.7.1; OHBENZCOARED-RXN)
   enzyme: 4-hydroxybenzoyl-CoA reductase [Rhodopseudomonas palustris], encoded by hbaD (G3XCQ8) + hbaC (Q6NC04) + hbaB (G3XCP9)
   enzyme: 4-hydroxybenzoyl-CoA reductase [Aromatoleum aromaticum], encoded by hcrA (Q5P3F3) + hcrB (Q5P3F4) + hcrC (Q5P3F2)
   enzyme: 4-hydroxybenzoyl-CoA reductase [Thauera aromatica], encoded by hcrA (O33819) + hcrB (O33820) + hcrC (O33818); inhibited by cyanide, dithionite
18. benzoate + coenzyme A + ATP => benzoyl-CoA + diphosphate + AMP (EC 6.2.1.25; BENZOATE--COA-LIGASE-RXN)
   enzyme: benzoate-CoA ligase [Arabidopsis thaliana], encoded by AT1G65880 (At1g65880)
   enzyme: benzoate-CoA ligase [Azoarcus evansii], encoded by bzda (Q8VUF1), GI:23664434 (Q84HI0)
   enzyme: benzoate-CoA ligase, gene not recorded
   enzyme: benzoate-CoA ligase [Rhodopseudomonas palustris], encoded by badA (Q59760); cofactors: Mg2+; inhibited by benzoyl-CoA; located in cytosol
   enzyme: benzoate-CoA ligase [Rhodopseudomonas palustris], encoded by hbaA (RPA0669)
   enzyme: benzoate-CoA ligase [Thauera aromatica], encoded by bcla (Q8GQN9)
   enzyme: benzoate-CoA ligase, gene not recorded; cofactors: Mn2+, Mg2+
19. benzoyl-CoA + 2 reduced ferredoxin [iron-sulfur] cluster + 2 ATP + 2 H2O => cyclohex-1,5-diene-1-carbonyl-CoA + 2 oxidized ferredoxin [iron-sulfur] cluster + 2 ADP + 2 phosphate (EC 1.3.7.8; 1.3.99.15-RXN)
   enzyme: benzoyl-CoA reductase [Thauera aromatica], encoded by bcrA (O87876) + bcrB (O87875) + bcrC (O87874) + bcrD (O87877); cofactors: a [4Fe-4S] iron-sulfur cluster, Mg2+
   enzyme: benzoyl-CoA reductase [Rhodopseudomonas palustris], encoded by badD (O07460) + badE (O07461) + badF (O07462) + badG (O07463)
   enzyme: benzoyl-CoA reductase [Syntrophus aciditrophicus], encoded by SYN_02587 (SYNAS_02220); cofactors: FAD
   follows step 17, 13, 7
20. cyclohex-1,5-diene-1-carbonyl-CoA + H2O <=> 6-hydroxycyclohex-1-ene-1-carbonyl-CoA (EC 4.2.1.100; 4.2.1.100-RXN)
   enzyme: cyclohexa-1,5-diene-1-carboxyl-CoA hydratase, gene not recorded (protein cyclohexa-1,5-diene-1-carboxyl-CoA hydratase subunit)
   enzyme: cyclohexa-1,5-dienecarbonyl-CoA hydratase [Syntrophus aciditrophicus], encoded by bamR (Q2LXU6)
   enzyme: cyclohexa-1,5-diene-1-carboxyl-CoA hydratase [Thauera aromatica], encoded by dch
21. 6-hydroxycyclohex-1-ene-1-carbonyl-CoA + NAD+ <=> H+ + 6-oxocyclohex-1-ene-1-carbonyl-CoA + NADH (EC 1.1.1.368; HADTHAUERA-RXN)
   enzyme: 6-hydroxycyclohex-1-ene-1-carbonyl-CoA dehydrogenase [Thauera aromatica], encoded by had (O87871); cofactors: Zn2+
22. 6-oxocyclohex-1-ene-1-carbonyl-CoA + H2O <=> 2-hydroxy-6-oxocyclohexane-1-carbonyl-CoA (RXN-15012)
   enzyme: 6-oxocyclohex-1-ene-1-carbonyl-CoA hydrolase [Thauera aromatica], encoded by oah
   enzyme: 6-oxocyclohex-1-ene-1-carbonyl-CoA hydrolase [Syntrophus aciditrophicus], encoded by bamA (SYNAS_30260)
23. 2-hydroxy-6-oxocyclohexane-1-carbonyl-CoA + H2O <=> 3-hydroxypimeloyl-CoA + H+ (RXN-15013)
   enzyme: 6-oxocyclohex-1-ene-1-carbonyl-CoA hydrolase [Thauera aromatica], encoded by oah
   enzyme: 6-oxocyclohex-1-ene-1-carbonyl-CoA hydrolase [Syntrophus aciditrophicus], encoded by bamA (SYNAS_30260)
24. 3-hydroxypimeloyl-CoA + NAD+ <=> H+ + NADH + 3-oxopimeloyl-CoA (EC 1.1.1.259; 1.1.1.259-RXN)
   no enzyme is linked to this step in the database
25. 3-oxopimeloyl-CoA + coenzyme A <=> glutaryl-CoA + acetyl-CoA (EC 2.3.1.-; RXN-8032)
   enzyme: 3-oxopimeloyl-CoA:CoA acetyltransferase [Rhodopseudomonas palustris], encoded by pimB (Q6N3H9)
26. benzoyl-CoA + ammonium <=> anthraniloyl-CoA (AMBENCOATHAUERA-RXN)
   enzyme: 2-aminobenzoyl-CoA reductase, gene not recorded
   follows step 17, 18, 13, 7
27. anthranilate + coenzyme A + ATP => anthraniloyl-CoA + AMP + diphosphate (EC 6.2.1.32; AMINOBENZCOALIG-RXN)
   enzyme: aminobenzoate-CoA ligase, gene not recorded (protein anaerobic aminobenzoate-CoA ligase)
   enzyme: 2-aminobenzoate-CoA ligase [Thauera aromatica], encoded by bcla (Q8GQN9)
   enzyme: aminobenzoate-CoA ligase [Azoarcus evansii], encoded by bzda (Q8VUF1)
   enzyme: 2-aminobenzoate-CoA ligase [Azoarcus evansii], encoded by abmG1 (Q93FC0), abmG2 (Q93FB2)
   enzyme: anthranilate-CoA ligase [Allostigmatella aurantiaca Sg a15], encoded by auaEII (F3Y661); cofactors: Mg2+
   enzyme: anthranilate-CoA ligase, encoded by rauF (S6BVH5)
   enzyme: anthranilate-coenzyme A ligase [Pseudomonas aeruginosa], encoded by pqsA (PA0996)

Genes (73): ArAT1, ilvE, aspC, TAA1, Got2, ARO8, tyrB, PPY-AT, hisC, aroJ, PDC6, PDC5, PDC1, ipdC, ARO10, ALDH2, styD, feaB, ALDH3A2, peaE, BALDH, paaK, phl, bssC, bssB, bssA, bbsE, bbsF, bbsG, bbsH, bbsC, bbsD, bbsB, Tharo_2776, Tharo_2775, Tharo_2774, Tharo_2779, Tharo_2777, Tharo_2780, Tharo_2778, hcl, hbaA, hbaD, hbaC, hbaB, hcrA, hcrB, hcrC, AT1G65880, bzda, badA, GI:23664434, bcla, bcrA, bcrB, bcrC, bcrD, badD, badE, badF, badG, SYN_02587, bamR, dch, had, oah, bamA, pimB, abmG1, auaEII, abmG2, rauF, pqsA
